C6a-C8y:O6a+*-*+C8y:C8y+O6a-C8y+O1a; C8y-C8y:O7x+*-*+C8y:C8x+O6a-C8x+O1a; O7x-O1a:C8y-*:C8y-C8y
KEGG reaction class RC00953 (atom-type changes at the reaction centre, the different atoms and the matched atoms)

## Substrate-product pairs
- Gallate / 2-Pyrone-4,6-dicarboxylate

## Reactions
- Gallate + Oxygen <=> 2-Pyrone-4,6-dicarboxylate + H2O (R03549)
